# bglJ-rcsB DNA-binding transcription factor complex
Organism: Escherichia coli K-12
Complex Portal accession: CPX-5763
Assembly: Heterodimer

Transcription factor complex regulated independently of rcsB phosphorylation status. Activates the expression of the cryptic bgl operon, required for beta-glucoside degradation, by relieving repression by H-NS (P0ACF8).

Properties: Probably binds to DNA as an asymmetric dimer.

Gene Ontology: transcription factor complex (GO:0005667); sequence-specific DNA binding (GO:0043565); positive regulation of transcription, DNA-templated (GO:0045893); DNA-binding transcription activator activity (GO:0001216); regulation of carbohydrate catabolic process (GO:0043470)

Components:
rcsB (Transcriptional regulatory protein RcsB, UniProt P0DMC7), 1 copy
bglJ (Transcriptional activator protein BglJ, UniProt P39404), 1 copy

Evidence: physical interaction evidence used in manual assertion (ECO:0000353); intact:EBI-25590608
References: PMID 29897834, PMID 20952573